Inactivating mutations in classical IKB proteins promote canonical NFKB activation
NF-κB Activation in Lymphoid Malignancies: Genetics, Signaling, and Targeted Therapy. Paula Grondona, et al. Biomedicines. 2018 Jun;6(2):38. PMC6027339, Figure 5

Inactivating mutations in classical IκB proteins promote canonical NF-κB activation. (a) The canonical NF-κB pathway is induced by the ligand-dependent activation of a variety of receptors, such as antigen receptors, the IL-1 receptor, Toll-like receptors and members of the TNF receptor family. Stimulus-dependent activation of the IKK complex results in the phosphorylation and subsequent proteasomal degradation of IκBα and IκBε. This allows the nuclear translocation of transcriptionally active RelA/p50 or c-Rel/p50 heterodimers; (b) Genetic alterations resulting in the expression of non-functional truncated versions of IκBα and IκBε, which lack part of the ankyrin repeat domain and are thus unable to bind to the NF-κB transcription factors, promote constitutive NF-κB activation in a subset of lymphoid malignancies. Proteins that are affected by recurrent genetic lesions in lymphoid malignancies are denoted with a red asterisk. IκB, inhibitor of κB; IKK, IκB kinase.

Possible Homo sapiens genes, matched automatically to the figure's text: REL, RELA, NFKB1, NFKBIA, NFKBIE, IKBKG
